Possible Homo sapiens genes, matched automatically to the figure's text: TET2, DNMT3A, ASXL1, KAT2A, SUV39H1, EZH2, BRD4, JUN, FOXO1, FOXP1, ME3, IL7R, IL21R, ST2, IL33

Caption: a, T cell stemness may be improved through direct genetic manipulation of various immune checkpoints by disrupting (left) or overexpressing (right) epigenetic regulators or transcription factors. Disruption of genes such as those encoding DNA methyl transferase 3A (DNMT3A) or TET2, which are involved in DNA methylation, could promote and maintain the development of stem-like T cells. Overexpressing genes such as those encoding EZH2, p300, FOXO1, JUN or FOXP1 could support maintenance of progenitor exhausted T (Tpex) cells. b, T cell stemness may be improved by extracellular modulation of the T cell through cytokine signalling. Cytokines such as interleukin 2 (IL-2), IL-7 or IL-33 could function through their respective receptors to modulate intracellular signalling pathway to enhance T cell stemness. Cytokine-based therapy for patients with cancer or the pre-treatment of T cells before transferring them into patients with cancer may promote the generation of Tpex cells
Paper: Epigenetic regulation of T cell exhaustion in cancer. Tae Gun Kang, et al. Nat Rev Cancer. 2026 Jan;26(1). PMC13203999, F3
Pathway figure: Two data-driven engineering approaches for improving T cell stemness
